Organism: Homo sapiens
Source: Almen2009, functional category of intercellular communication

Members (5):
EMP1, EMP2, EMP3, LIM2, PMP22

Category: plasma membrane regulator